Malformation, Male reproductive tract leads to decreased, Fertility
Key event relationship 405, AOP-Wiki
Upstream event: Malformation, Male reproductive tract
Downstream event: decreased, Fertility

Taxa (evidence): rat (high), human (high), mice (low)

Part of:
- PPARα activation in utero leading to impaired fertility in males (AOP 18)

Description:
Impairment in the normal development of the male reproductive tract (e.g. genital abnormality and/or cryptorchidism) can impact on fertility later in life.

Biological plausibility:
Hypospadias next to cryptorchidism belongs to the most common male reproductive disorders that manifest at birth and may have a common origin in foetal life (Skakkebaek, Rajpert-De Meyts, and Main 2001) and are associated with decreased fertility (Thorup et al. 2010).

Empirical evidence:
Human
Asklund et al that semen quality was reduced in men with hypospadias and additional genital disorders, predominately cryptorchidism (Asklund et al. 2010). In another study by Bracka, 25% of 41 hypospadias patients including 26 patients also with cryptorchidism had a lower sperm density (Bracka 1989). Men with a history of cryptorchidism have an increased risk of infertility (Thorup et al. 2010). Eisenberg et al. found shorter AGD among infertile men as compared with fertile men (Eisenberg et al. 2011).
Rat
In rodents in utero exposure to agents known to disrupt androgen mediated pathways corrupts normal male genital development with a decrease in genital length (ie phallus length, AGD) and impaired testosterone and sperm production (Macleod et al. 2010), (Cowin et al. 2010), including exposure to phthalates (NTP 2005).

Taxonomic applicability:
Human and Rat see "Empirical Support for Linkage"

References:
Asklund, C, T K Jensen, K M Main, T Sobotka, N E Skakkebaek, and N Jørgensen. 2010. “Semen Quality, Reproductive Hormones and Fertility of Men Operated for Hypospadias.” International Journal of Andrology 33 (1) (February): 80–7. doi:10.1111/j.1365-2605.2009.00957.x.
Bracka, A. 1989. “A Long-Term View of Hypospadias.” British Journal of Plastic Surgery 42 (3) (May): 251–5.
Cowin, Prue A, Elspeth Gold, Jasna Aleksova, Moira K O’Bryan, Paul M D Foster, Hamish S Scott, and Gail P Risbridger. 2010. “Vinclozolin Exposure in Utero Induces Postpubertal Prostatitis and Reduces Sperm Production via a Reversible Hormone-Regulated Mechanism.” Endocrinology 151 (2) (February): 783–92. doi:10.1210/en.2009-0982.
Eisenberg, Michael L, Michael H Hsieh, Rustin Chanc Walters, Ross Krasnow, and Larry I Lipshultz. 2011. “The Relationship between Anogenital Distance, Fatherhood, and Fertility in Adult Men.” PloS One 6 (5) (January): e18973. doi:10.1371/journal.pone.0018973.
Macleod, D J, R M Sharpe, M Welsh, M Fisken, H M Scott, G R Hutchison, A J Drake, and S van den Driesche. 2010. “Androgen Action in the Masculinization Programming Window and Development of Male Reproductive Organs.” International Journal of Andrology 33 (2) (April): 279–87. doi:10.1111/j.1365-2605.2009.01005.x.
Mendiola, Jaime, Richard W Stahlhut, Niels Jørgensen, Fan Liu, and Shanna H Swan. 2011. “Shorter Anogenital Distance Predicts Poorer Semen Quality in Young Men in Rochester, New York.” Environmental Health Perspectives 119 (7) (July): 958–63. doi:10.1289/ehp.1103421.
NTP. 2005. “Multigenerational Reproductive Assessment by Continuous Breeding When Diethylhexylphthalate (CAS 117-81-7).”
Skakkebaek, N E, E Rajpert-De Meyts, and K M Main. 2001. “Testicular Dysgenesis Syndrome: An Increasingly Common Developmental Disorder with Environmental Aspects.” Human Reproduction (Oxford, England) 16 (5) (May): 972–8.
Thorup, Jorgen, Robert McLachlan, Dina Cortes, Tamara R. Nation, Adam Balic, Bridget R. Southwell, and John M. Hutson. 2010. “What Is New in Cryptorchidism and Hypospadias - A Critical Review on the Testicular Dysgenesis Hypothesis.” Journal of Pediatric Surgery. doi:10.1016/j.jpedsurg.2010.07.030.